Biotransformation rule bt0153: 2-Hydroxy 3 or 5-aldo/keto pyridine derivative -> 2-Hydroxypyridine derivative + Carboxylate (EAWAG-BBD)

Aerobic Likelihood: Neutral
EAWAG-BBD Reaction(s):
- 2,6-Dihydroxypseudooxynicotine (CNCCCC(=O)c1ccc(O)nc1O) + H2O => 2,6-Dihydroxypyridine (Oc1cccc(O)n1) + 4-Methylaminobutyrate (CNCCCC([O-])=O); catalysed by 2,6-dihydroxypseudooxynicotine hydrolase (EC 3.7.1.9); reference: Gherna RL, Richardson SH, Rittenberg SC. J Biol Chem (1965) 240(9): 3669-74.
- 6-Hydroxy-3-succinoylpyridine (Oc1ccc(cn1)C(=O)CCC([O-])=O) + H2O => Succinic semialdehyde ([O-]C(=O)CCC=O) + 2,5-Dihydroxypyridine (Oc1ccc(O)nc1); catalysed by 6-hydroxy-3-succinoylpyridine hydrolase (EC 3.7.1.-); rule bt0362: 2- or 3-Hydroxypyridine to 2,5-Dihydroxypyridine; reference: Wang SN, Liu Z, Tang HZ, Meng J, Xu P. Microbiology (2007) 153(Pt 5): 1556-65.
Enzymes whose known reactions match this rule in silico (enviLink): 2,6-dihydroxypseudooxynicotine hydrolase (EC 3.7.1.19); 2,6-dihydroxypseudooxynicotine hydrolase (EC 3.7.1.9).